# ROBO4 mutation
KEGG variant 54538v1, Homo sapiens
Type: Loss of function
Gene: ROBO4  roundabout homolog 4 isoform 1 precursor

Variations
  mutations; OmimVar: 607528

Networks
  IgSF CAM signaling (nt06546)

Diseases
  Aortic valve disease (H00554)

References
  Gould RA et al. ROBO4 variants predispose individuals to bicuspid aortic valve and thoracic aortic aneurysm. Nat Genet 51:42-50 (2019) doi:10.1038/s41588-018-0265-y
